cholest-4-en-3-one 26-monooxygenase [(25R)-3-oxocholest-4-en-26-oate forming]
Rhea reaction RHEA:49996

Enzyme classification: EC 1.14.15.28, cholest-4-en-3-one 26-monooxygenase [(25R)-3-oxocholest-4-en-26-oate forming]
Equation: cholest-4-en-3-one + 6 reduced [2Fe-2S]-[ferredoxin] + 3 O2 + 5 H(+) = (25R)-3-oxocholest-4-en-26-oate + 6 oxidized [2Fe-2S]-[ferredoxin] + 4 H2O
Left side:
- cholest-4-en-3-one: CHEBI:16175; formula C27H44O, charge 0; SMILES CC(C)CCC[C@@H](C)[C@H]1CC[C@H]2[C@@H]3CCC4=CC(=O)CC[C@]4(C)[C@H]3CC[C@]12C
- 6 x reduced [2Fe-2S]-[ferredoxin]: GENERIC:10001; reactive part [2Fe-2S](1+) (CHEBI:33738)
- 3 x O2 [dioxygen]: CHEBI:15379; formula O2, charge 0; SMILES O=O
- 5 x H(+) [hydron]: CHEBI:15378; formula H, charge 1; SMILES [H+]
Right side:
- (25R)-3-oxocholest-4-en-26-oate [(25R)-Δ4-dafachronate]: CHEBI:71570; formula C27H41O3, charge -1; SMILES C[C@H](CCC[C@@H](C)[C@H]1CC[C@H]2[C@@H]3CCC4=CC(=O)CC[C@]4(C)[C@H]3CC[C@]12C)C(=O)[O-]
- 6 x oxidized [2Fe-2S]-[ferredoxin]: GENERIC:10000; reactive part [2Fe-2S](2+) (CHEBI:33737)
- 4 x H2O [water]: CHEBI:15377; formula H2O, charge 0; SMILES O
Reaction SMILES (left to right): [H][C@@]12CCC3=CC(=O)CC[C@]3(C)[C@@]1([H])CC[C@@]1(C)[C@@]2([H])CC[C@]1([H])[C@H](C)CCCC(C)C.S1[Fe]S[Fe+]1.S1[Fe]S[Fe+]1.S1[Fe]S[Fe+]1.S1[Fe]S[Fe+]1.S1[Fe]S[Fe+]1.S1[Fe]S[Fe+]1.O=O.O=O.O=O.[H+].[H+].[H+].[H+].[H+]>>[H][C@@]12CC/C3=C/C(=O)CC[C@]3(C)[C@@]1([H])CC[C@@]1(C)[C@@]2([H])CC[C@]1([H])[C@H](C)CCC[C@@H](C)C(=O)[O-].S1[Fe+]S[Fe+]1.S1[Fe+]S[Fe+]1.S1[Fe+]S[Fe+]1.S1[Fe+]S[Fe+]1.S1[Fe+]S[Fe+]1.S1[Fe+]S[Fe+]1.[H]O[H].[H]O[H].[H]O[H].[H]O[H]
Status: approved, chemically balanced.
Cross-references: MetaCyc RXN-17649; KEGG R11361
Comment: Multi-step reaction: RHEA:43912 + RHEA:43916 + RHEA:43920.

Enzymes curated in Swiss-Prot (6 proteins, 4 organisms):
- Mycobacterium tuberculosis (strain ATCC 25618 / H37Rv): cyp142, Steroid C26-monooxygenase (P9WPL5; experimental; PMID:20843794, PMID:20889498, PMID:25210044); cyp124, Methyl-branched lipid omega-hydroxylase (P9WPP3; experimental; PMID:20843794)
- Mycolicibacterium smegmatis (strain ATCC 700084 / mc(2)155) (Mycobacterium smegmatis): cyp142, Steroid C26-monooxygenase (A0R4Q6; experimental; PMID:23489718, PMID:25210044)
- Mycobacterium bovis (strain ATCC BAA-935 / AF2122/97): cyp124, Methyl-branched lipid omega-hydroxylase (P0A517; by similarity)
- Mycobacterium tuberculosis (strain CDC 1551 / Oshkosh): cyp142, Steroid C26-monooxygenase (P9WPL4; by similarity); cyp124, Methyl-branched lipid omega-hydroxylase (P9WPP2; by similarity)

Literature: PMID:25210044, PMID:20843794, PMID:20889498, PMID:23489718
